Blk (Blk proto-oncogene, Src family tyrosine kinase)
Mus musculus, PhosphoSitePlus kinase-substrate dataset

Notation: residue and position, then seven residues on each side, with modifiable residues in lower case

Substrates (2):
- Blk (Blk proto-oncogene, Src family tyrosine kinase): Y383 ARIIDSEyTAQEGAK in PK_Tyr_Ser-Thr (in vivo, human kinase)
- Dbnl (drebrin-like): Y340 QTEEEPTyEVPPEQD (in vitro, human kinase); Y350 PPEQDTLyEEPPLVQ (in vitro, human kinase)
